Causal activity model. Organism: Danio rerio.

1. receptor ligand activity, enabled by tnfa [PMID 25416946]
   input: tnfrsf1b [PMID 25416946]
   occurs in: extracellular region (part of neutrophil) [PMID 25416946]
   part of: positive regulation of hematopoietic stem cell differentiation [PMID 25416946]
   directly positively regulates (+) step 2 (tnfrsf1b signaling receptor activity) [PMID 25416946]
2. signaling receptor activity, enabled by tnfrsf1b [PMID 25416946]
   occurs in: plasma membrane (part of endothelial cell) [PMID 25416946]
   part of: positive regulation of hematopoietic stem cell differentiation [PMID 25416946]
   is causally upstream of, positive effect (+) step 3 (jag1a receptor ligand activity) [PMID 25416946]
3. receptor ligand activity, enabled by jag1a [PMID 25416946]
   input: notch1a [PMID 25416946]
   occurs in: plasma membrane (part of endothelial cell) [PMID 25416946]
   part of: positive regulation of hematopoietic stem cell differentiation [PMID 25416946]
   directly positively regulates (+) step 5 (notch1a signaling receptor activity) [PMID 25416946]; step 4 (notch1a signaling receptor activity) [PMID 25416946]
4. signaling receptor activity, enabled by notch1a [GO_REF:0000043]
   occurs in: plasma membrane (part of hematopoietic stem cell) [PMID 25416946]
   part of: Notch signaling pathway (part of hematopoietic stem cell differentiation; occurs in hematopoietic stem cell) [PMID 25416946]
5. signaling receptor activity, enabled by notch1a [GO_REF:0000043]
   occurs in: plasma membrane (part of hematopoietic stem cell) [PMID 25416946]
   is causally upstream of or within, positive effect (+) step 6 (regulation of non-canonical NF-kappaB signal transduction) [PMID 25416946]
6. regulation of non-canonical NF-kappaB signal transduction
   occurs in: hematopoietic stem cell [PMID 25416946]
   part of: hematopoietic stem cell differentiation [PMID 25416946]

Gene products: jag1a, notch1a, tnfa, tnfrsf1b

Model: Inflammatory signaling involved in regulation of hematopoietic stem cell differentiation via notch1a, tnfa, tnfrsf1b, jag1a (D.rerio)